Azepindole (USAN/INN)
KEGG drug D03035

## Properties
Formula: C12H14N2
Exact mass: 186.1157
Mol weight: 186.25

## Efficacy
Antidepressant

## Cross-references
CAS: 26304-61-0
PubChem: 17397190
LigandBox: D03035
J-GLOBAL: J19.709B
